Schematic diagram showing molecular mechanism of SC in varicocele-induced testicular dysfunction in male SD rats
The Effect of Schisandra chinensis Baillon on Cross-Talk between Oxidative Stress, Endoplasmic Reticulum Stress, and Mitochondrial Signaling Pathway in Testes of Varicocele-Induced SD Rat. Keshab Kumar Karna, et al. Int J Mol Sci. 2019 Nov;20(22):5785. PMC6888522, F5

Schematic diagram showing molecular mechanism of SC in varicocele-induced testicular dysfunction in male SD rats. ER: endoplasmic reticulum; ROS/RNS: reactive oxygen species/reactive nitrogen species; MDA: malondialdehyde; SOD: superoxide dismutase; GPx: glutathione peroxidase; IL-6: interleukin-6; TNF-α: tumor necrosis factor-α; GRP-78: glucose-regulated protein-78; p-JNK: phosphorylated c-Jun-N-terminal kinase; p-IRE1α): phosphorylated inositol-requiring transmembrane kinase/endoribonuclease 1α; JNK: C-jun-N-terminal kinase; Bax: BCL 2-associated X protein; Bcl-2: B-cell lymphoma 2; StAR: steroidogenic acute regulatory protein.
